Organism: Saccharomyces cerevisiae S288C
EC: 2.5.1.48

Reactions catalysed
Selenocystathionine + O-succinyl-L-homoserine <=> Selenocysteine + Succinic acid
Selenocysteine + Acetylhomoserine <=> Selenocystathionine + Acetic acid

Function
Catalyzes the formation of L-cystathionine from O-succinyl-L-homoserine (OSHS) and L-cysteine, via a gamma-replacement reaction. In the absence of thiol, catalyzes gamma-elimination to form 2-oxobutanoate, succinate and ammonia (By similarity).

Enzyme or complex: cystathionine gamma-synthase  (cystathionine gamma-synthase, STR2, UniProt P47164)